LHCGR (luteinizing hormone/choriogonadotropin receptor)
Signalling relations curated in SPIKE. Organism: Homo sapiens.

Member of: Rhodopsin-delta (family)
Upstream: SP1 activates (+) LHCGR by transcription regulation [Zhang 2003, PMID 12972613]
Interacts with: SCYL3 [PMID 12651155]; TRAF6 (IP) [PMID 17353931]